Drug: Donkey glue (Non-JPS)
KEGG drug D06892
Also called: Ass hide glue; Asini corii collas; Akyo

Properties
* Source: Equus asinus
* Component: Collagen, Glutin, Chondrin, Amino acid

Efficacy
* Blood replenishment

Classification
* Therapeutic category of drugs in Japan > 5  Crude drugs and Chinese medicine formulations > 51  Crude drugs > 510  Crude drugs > 5100  Crude drugs
* Risk category of Japanese OTC drugs > Third-class OTC drugs > Crude drugs > Donkey glue
* Traditional Chinese Medicine in Japan > Crude drugs > Drugs for replenishing Ying > Drugs for replenishing Ying
* Traditional Chinese Medicine in Japan > Crude drugs > Drugs for blood > Drugs for replenishing blood
* Crude drugs > Animals > Mammals
* Drugs listed in the Japanese Pharmacopoeia > Crude drugs (non-JPS)

Comment
* Equidae Equus asinus hide glue; Standards for non-pharmacopoeial crude drugs
* Therapeutic category: 5100
* Product: D06892<JP>

Cross-references
* PubChem: 51091234
